5-Methylcytosine
organism not stated, Comparative Toxicogenomics Database, MeSH D044503

Interactions in context:
- TET1 protein results in increased hydroxylation of 5-Methylcytosine (PMID 24619417)
- TET2 protein results in increased hydroxylation of 5-Methylcytosine (PMID 24619417)
- TET3 protein results in increased hydroxylation of 5-Methylcytosine (PMID 24619417)
